4-Chloro-[2-(4-Pyridinyl)-1-butenyl]phenol
KEGG compound C15045
Also called: 4-[1-[(4-Chlorophenyl)methylene]propyl]pyridine

## Properties
Formula: C15H14ClN
Exact mass: 243.0815
Mol weight: 243.7314

## Cross-references
PubChem: 17396042
ChEBI: 79565
NIKKAJI: J2.791.768B
